Organism: Homo sapiens

Complexes listed under this subunit:
- [this subunit] x3 [PDB; PDB:5cnk, PDB:7wi8, PDB:7wi6, PDB:7wih]
- mGluR3-mGluR4 complex: [this subunit], GRM4 [CORUM; PMID 20826542]
- mGluR3-mGluR7 complex: GRM7, [this subunit] [CORUM; PMID 20826542]
- mGluR3-mGluR8 complex: GRM8, [this subunit] [CORUM; PMID 20826542]

Subunit: GRM3